Caption: Function of m6A modification on crop growth and development or stress resistance. (a) Regulation of rice m6A methyltransferase subunit OsFIP on microspore development. OsFIP‐mediated m6A installation decreases the expression of genes encoding the threonine proteases and NTPases, thereby maintaining the normal development of rice microspores. Os, Oryza sativa. (b) Regulation of rice m6A methyltransferase‐like domain‐containing protein OsEDM2L on anther development. OsEDM2L‐mediated m6A installation facilitates the proper alternative splicing and polyadenylation of the OsEAT1 mRNA that encodes a positive regulator of tapetal programmed cell death during the anther development. Moreover, OsEDM2L could directly activate the OsEAT1 transcription by interacting with the transcription factors bHLH142 and TDR. (c) Regulation of tomato m6A demethylase SlALKBH2 on fruit ripening. SlALKBH2‐mediated m6A removal promotes mRNA stability of DNA demethylase gene SlDML2, a key ripening‐promoting gene, thereby facilitating fruit ripening. SlDML2 in turn acts on SlALKBH2 to activate its transcription by DNA demethylation, representing an interplay between m6A RNA methylation and DNA methylation during tomato fruit ripening. Sl, Solanum lycopersicum. (d) Regulation of strawberry m6A methyltransferase FvMTA on fruit ripening. FvMTA‐mediated m6A installation promotes mRNA stability or translation efficiency of key genes in ABA pathway including FvNCED5, FvAREB1 and FvABAR, thereby facilitating fruit ripening. Fv, Fvesca vesca. (e) Regulation of apple m6A reader MhYTP2 on leaf resistance to powdery mildew. MhYTP2‐mediated m6A recognition elevates the mRNA stability of MdMLO19, a positive regulator in powdery mildew resistance, and the translation efficiency of antioxidant genes, thereby enhancing the resistance of apple leaves to powdery mildew. Mh, Malus hupehensis; Md, Malus domestica. (f) Regulation of human m6A demethylase FTO on rice root growth and tiller formation. Heterologous expression of human FTO in rice promotes root growth and tiller formation by regulating the expression of genes in various metabolic pathways, therefore facilitating rice yield and biomass.
Paper: m6A‐mediated regulation of crop development and stress responses. Leilei Zhou, et al. Plant Biotechnol J. 2022 Aug;20(8):1447-1455. PMC9342612, F2
Pathway figure: m6A‐mediated regulation of crop development and stress responses
